C2b-C2c:*-S2a:C1b+N2b-C1b+N2b; N2b-N2b:*-*:C2b+O1b-C2c+O1b
KEGG reaction class RC03482 (atom-type changes at the reaction centre, the different atoms and the matched atoms)

[Substrate-product pairs]
omega-(Methylthio)-(E)-alkanal oxime / (E)-1-(Glutathione-S-yl)-omega-(methylthio)alkylhydroximate
Indole-3-acetaldehyde oxime / S-[(E)-N-Hydroxy(indol-3-yl)acetimidoyl]-L-glutathione

[Reactions]
omega-(Methylthio)-(E)-alkanal oxime + [Reduced NADPH---hemoprotein reductase] + Glutathione + Oxygen <=> (E)-1-(Glutathione-S-yl)-omega-(methylthio)alkylhydroximate + [Oxidized NADPH---hemoprotein reductase] + 2 H2O (R11650)
Indole-3-acetaldehyde oxime + [Reduced NADPH---hemoprotein reductase] + Glutathione + Oxygen <=> S-[(E)-N-Hydroxy(indol-3-yl)acetimidoyl]-L-glutathione + [Oxidized NADPH---hemoprotein reductase] + 2 H2O (R11734)
